MitoTEMPO
Mus musculus, Comparative Toxicogenomics Database, MeSH C555916

Interactions in context:
- MitoTEMPO inhibits the reaction [Acetaminophen affects the localization of AIFM1 protein] (PMID 27002509)
- MitoTEMPO inhibits the reaction [benzyloxycarbonylleucyl-leucyl-leucine aldehyde results in increased expression of BAX protein] (PMID 34418242)
- MitoTEMPO inhibits the reaction [benzyloxycarbonylleucyl-leucyl-leucine aldehyde results in decreased expression of BCL2 protein] (PMID 34418242)
- MitoTEMPO inhibits the reaction [Acetaminophen affects the localization of DIABLO protein] (PMID 27002509)
- MitoTEMPO inhibits the reaction [Hydrochloric Acid results in increased expression of IL1B mRNA] (PMID 31900028)
- MitoTEMPO inhibits the reaction [Hydrochloric Acid results in increased expression of IL1B protein] (PMID 31900028)
- MitoTEMPO inhibits the reaction [[lead acetate results in increased abundance of Lead] which results in increased expression of and results in increased secretion of IL1B protein] (PMID 36308466)
- MitoTEMPO inhibits the reaction [Hydrochloric Acid results in increased expression of IL6 mRNA] (PMID 31900028)
- MitoTEMPO inhibits the reaction [Hydrochloric Acid results in increased expression of IL6 protein] (PMID 31900028)
- MitoTEMPO inhibits the reaction [[lead acetate results in increased abundance of Lead] which results in increased expression of and results in increased secretion of IL6 protein] (PMID 36308466)
- MitoTEMPO inhibits the reaction [Acetaminophen results in increased phosphorylation of MAPK8 protein] (PMID 33290831)
- MitoTEMPO inhibits the reaction [Acetaminophen results in increased phosphorylation of MAPK9 protein] (PMID 33290831)
- MitoTEMPO inhibits the reaction [[lead acetate results in increased abundance of Lead] which results in increased expression of NOS2 protein] (PMID 36308466)
- MitoTEMPO inhibits the reaction [aristolochic acid I results in increased phosphorylation of PTK2 protein] (PMID 39426658)
- MitoTEMPO inhibits the reaction [Hydrochloric Acid results in increased phosphorylation of RELA protein] (PMID 31900028)
- MitoTEMPO inhibits the reaction [Hydrochloric Acid results in decreased activity of SOD2 protein] (PMID 31900028)
- MitoTEMPO inhibits the reaction [lipopolysaccharide, Escherichia coli O111 B4 results in decreased expression of SOD2 protein] (PMID 21767162)
- MitoTEMPO inhibits the reaction [aristolochic acid I results in increased phosphorylation of SRC protein] (PMID 39426658)
- MitoTEMPO inhibits the reaction [Hydrochloric Acid results in increased expression of TNF mRNA] (PMID 31900028)
- MitoTEMPO inhibits the reaction [Hydrochloric Acid results in increased expression of TNF protein] (PMID 31900028)
- MitoTEMPO inhibits the reaction [[lead acetate results in increased abundance of Lead] which results in increased expression of and results in increased secretion of TNF protein] (PMID 36308466)

Effects on cell and tissue processes:
- MitoTEMPO inhibits the reaction [[benzyloxycarbonylleucyl-leucyl-leucine aldehyde affects ATP metabolic process] which results in decreased abundance of Adenosine Triphosphate], in Bone Marrow, Macrophages, Cells, Cultured, Intracellular Space (PMID 34418242)
- MitoTEMPO inhibits the reaction [aristolochic acid I results in increased cell chemotaxis], in Liver, Cell Line, Tumor (PMID 39426658)
- MitoTEMPO inhibits the reaction [benzyloxycarbonylleucyl-leucyl-leucine aldehyde results in decreased cellular metabolic process], in Bone Marrow, Macrophages, Cells, Cultured (PMID 34418242)
- MitoTEMPO inhibits the reaction [3-(2'-deoxy-beta-D-erythro-pentofuranosyl)pyrimido(1,2-alpha)purin-10(3H)-one results in increased DNA modification], in RAW 264.7 Cells, Mitochondria, Chromosomes (PMID 29438559)
- MitoTEMPO inhibits the reaction [Rotenone promotes the reaction [3-(2'-deoxy-beta-D-erythro-pentofuranosyl)pyrimido(1,2-alpha)purin-10(3H)-one results in increased DNA modification]], in RAW 264.7 Cells, Mitochondria, Chromosomes (PMID 29438559)
- MitoTEMPO inhibits the reaction [Acetaminophen affects glutathione metabolic process], in Liver (PMID 27002509)
- MitoTEMPO inhibits the reaction [[Acetaminophen affects glutathione metabolic process] which results in increased abundance of Glutathione Disulfide], in Liver (PMID 27002509)
- MitoTEMPO inhibits the reaction [benzyloxycarbonylleucyl-leucyl-leucine aldehyde results in increased lactate dehydrogenase activity], in Bone Marrow, Macrophages, Cells, Cultured, Extracellular Fluid (PMID 34418242)
- MitoTEMPO inhibits the reaction [Oxygen deficiency results in increased negative regulation of ATP biosynthetic process], in Myocytes, Cardiac, Cell Line, Mitochondria (PMID 28942281)
- MitoTEMPO inhibits the reaction [Polystyrenes results in increased negative regulation of cell population proliferation], in Myoblasts, Cell Line (PMID 39551124)
- MitoTEMPO inhibits the reaction [Acetaminophen results in increased negative regulation of protein targeting to mitochondrion], in Liver (PMID 27002509)
- MitoTEMPO inhibits the reaction [[Acetaminophen results in increased negative regulation of protein targeting to mitochondrion] which affects the localization of AIFM1 protein], in Liver (PMID 27002509)
- MitoTEMPO inhibits the reaction [[Acetaminophen results in increased negative regulation of protein targeting to mitochondrion] which affects the localization of DIABLO protein], in Liver (PMID 27002509)
- MitoTEMPO inhibits the reaction [Hydrochloric Acid results in increased neutrophil extravasation], in Lung (PMID 31900028)
- MitoTEMPO inhibits the reaction [[Acetaminophen results in increased chemical synthesis of Peroxynitrous Acid] which results in increased peptidyl-tyrosine modification], in Liver (PMID 27002509)
- MitoTEMPO inhibits the reaction [Acetaminophen results in increased positive regulation of apoptotic DNA fragmentation], in Liver (PMID 27002509)
- MitoTEMPO inhibits the reaction [Acetaminophen results in increased positive regulation of protein targeting to mitochondrion], in Liver (PMID 27002509)
- MitoTEMPO inhibits the reaction [[Acetaminophen results in increased positive regulation of protein targeting to mitochondrion] which affects the localization of BAX protein], in Liver (PMID 27002509)
- MitoTEMPO inhibits the reaction [[[lead acetate results in increased abundance of Lead] which results in increased positive regulation of reactive oxygen species biosynthetic process] which results in increased abundance of Reactive Oxygen Species], in Microglia, Cell Line, Mitochondria (PMID 36308466)
- MitoTEMPO inhibits the reaction [Hydrochloric Acid results in increased reactive oxygen species biosynthetic process], in Lung (PMID 31900028)
- MitoTEMPO inhibits the reaction [[aristolochic acid I results in increased reactive oxygen species metabolic process] which results in increased abundance of Reactive Oxygen Species], in Liver, Cell Line, Tumor, Intracellular Space (PMID 39426658)
- MitoTEMPO results in increased removal of superoxide radicals, in Mitochondria, Liver (PMID 33290831)
- MitoTEMPO results in increased response to xenobiotic stimulus, in Liver (PMID 27002509)
- [MitoTEMPO results in increased response to xenobiotic stimulus] which results in increased susceptibility to Acetylcysteine, in Liver (PMID 27002509)
- MitoTEMPO inhibits the reaction [aristolochic acid I results in increased wound healing, spreading of cells], in Liver, Cell Line, Tumor (PMID 39426658)
